Enzyme: erythro-3-hydroxy-L-aspartate ammonia-lyase
EC 4.3.1.20
Class: Lyases > Carbon-nitrogen lyases > Ammonia-lyases
Systematic name: erythro-3-hydroxy-L-aspartate ammonia-lyase (oxaloacetate-forming)
Also called: erythro-beta-hydroxyaspartate dehydratase; erythro-3-hydroxyaspartate dehydratase; erythro-3-hydroxy-Ls-aspartate hydro-lyase (deaminating); erythro-3-hydroxy-Ls-aspartate ammonia-lyase

Reaction:
erythro-3-hydroxy-L-aspartate = oxaloacetate + NH3

Reactions in KEGG:
alpha-Amino acid <=> 2-Oxo acid + Ammonia (R06131)
erythro-3-Hydroxy-Ls-aspartate <=> Oxaloacetate + Ammonia (R00347)

Substrates:
erythro-3-hydroxy-L-aspartate

Products:
oxaloacetate; NH3

Comment:
A pyridoxal-phosphate protein. The enzyme, which was characterized from the bacterium Paracoccus denitrificans NCIMB 8944, is highly specific for the L-isomer of erythro-3-hydroxyaspartate. Different from EC 4.3.1.16, threo-3-hydroxy-L-aspartate ammonia-lyase and EC 4.3.1.27, threo-3-hydroxy-D-aspartate ammonia-lyase. Requires a divalent cation such as Mn2+, Mg2+, and Ca2+.

History:
EC 4.3.1.20 created 1972 as EC 4.2.1.38, transferred 2001 to EC 4.3.1.20, modified 2011

References:
Gibbs RG and Morris JG. Purification and properties of erythro-beta-hydroxyasparate dehydratase from Micrococcus denitrificans. Biochem J 97:547-54 (1965) PMID:16749162
